SynGO synapse annotation of Neto1
GO-CAM causal activity model. Organism: Mus musculus.
Rationale: Neto1 is an integral membrane protein which localizes to the postsynaptic density membrane in hippocampal neurons. Fig.2: "Neto1 is a PSD Protein Localized to Dendritic Spines and Interacts with PSD-95 through a C-Terminal PDZ Tripeptide" - Fig.2A: "Neto1 was prominently expressed in the crude synaptosomal (Figure 2A, lane S2) and PSD fractions, but was absent from the synaptic vesicle fraction (Figure 2A, lane LP2)." - Fig.2B/C/D: "We found that Neto1 immunostaining decorated MAP2 positive dendritic arbors and co-localized with that of PSD-95 (Figure 2B) and NR1 (Figure 2C). We also found that Neto1 co-localized with actin (Figure 2D), which is highly enriched in dendritic spines in the hippocampus [20]." - Fig.2E/F: "Altogether, these findings indicate that Neto1 associates with PSD-95 in brain synapses through the binding of its C-terminal tripeptide with the PDZ domains of PSD-95" Conclusion: "Together, these findings demonstrate that Neto1 is a component of the PSD of excitatory synapses." 12/12/2017 Pim - Based on the known transmembrane topology of the protein, the "integral component of ... membrane" term was chosen.. Experimental description: - Over-expressed Neto1 is of mouse species: "Full-length mouse Neto1 cDNAs were obtained by reverse transcription" - Fractionation is performed on mouse species: "Subcellular fractionation of mouse brains was performed as described " - Dissociated cultures were of mouse species: "Acutely dissociated hippocampal CA1 neurons were obtained from Neto1 +/+ and Neto1 tlz/tlz mice...."
Gene products: Neto1

Annotated activities:
1. activity of Neto1 [cell fractionation, cell-based assay, confocal microscopy, direct assay, over expression analysis, pharmacological assay, qualitative western immunoblotting: PMID 19243221]
   occurs in: postsynaptic density membrane (part of glutamatergic synapse (part of hippocampal formation)) [PMID 19243221]